Variant: MRAP2 mutation
KEGG variant 112609v1, Homo sapiens
Type: Loss of function
Gene: MRAP2  melanocortin-2 receptor accessory protein 2 isoform 1

Variations
  mutations; OmimVar: 615410

Networks
  GHRH-GH-IGF signaling (nt06324)

Diseases
  Genetic obesity (H02106)

References
  Asai M et al. Loss of function of the melanocortin 2 receptor accessory protein 2 is associated with mammalian obesity. Science 341:275-8 (2013) doi:10.1126/science.1233000
